Glucosylceramides
Chlorocebus aethiops, Comparative Toxicogenomics Database, MeSH D005963

Effects on cell and tissue processes:
- [Cyclosporine results in decreased glycosphingolipid biosynthetic process] which results in decreased abundance of Glucosylceramides, in Vero Cells (PMID 14662772)
- [Ketoconazole results in decreased glycosphingolipid biosynthetic process] which results in decreased abundance of Glucosylceramides, in Vero Cells (PMID 14662772)
